# parEC

Organism: Bacillus subtilis 168
Source: DBTBS 4.1

Genes
Genes Synonyms Direction Genome position Function COG ID
parE grlB + 1933477..1935444 COG0187L
parC grlA + 1935448..1937868 COG0188L

Operon evidence: Genome analysis
Reference: Au N, et al. (2005)

Promoters

Binding factor Regulation Location Absolute position Binding seq.(cis-element) Experimental evidence
LexA Negative ND 1933253..1933276 ATAAACAAACATACGTTCTCATAG Au N, et al. (2005): GS AR DB

Terminator

Terminator sequence Absolute position Position from stop codon Free energy [kcal/mol] Downstream of
CATACAGAACAATAATAAAAAACCCGCTCATACTATATGAGCGGGTTTCGTTTGTTTTTT
                      >>>>>>>>>>   <<<<<<<<<<
1937876..1937898
8..30
-18.5
parC
